Organism: Gallus gallus (Chicken)

Member: Sulfite oxidase, gene SUOX, UniProt P07850, EC 1.8.3.1, 1.7.-.-
  sulfite + O2 + H2O => sulfate + H2O2 [RHEA:24600] PMID:2687265
  2 nitrite + AH2 + 2 H(+) => 2 nitric oxide + A + 2 H2O [RHEA:57488]
  Cofactors: heme b, Mo-molybdopterin
  Location: Mitochondrion intermembrane space
  Function: Catalyzes the oxidation of sulfite to sulfate, the terminal reaction in the oxidative degradation of sulfur-containing amino acids (PubMed:2687265). Can run in reverse direction and reduce nitrite to nitric oxide under physiologically relevant conditions, such as hypoxia (By similarity).
  Evidence for the pathway: curator inference (PMID:2687265)

Pathway: sulfur metabolism (energy metabolism) in Gallus gallus (Chicken).
